Ortholog: zinc finger protein BrlA
KEGG ortholog K09465
Symbol: BRLA

## Functional classification
  KEGG Orthology (KO) > Brite Hierarchies > Protein families: genetic information processing > Transcription factors
  Transcription factors > Eukaryotic type > Zinc finger > Cys2His2 others

## References
  Adams TH et al. brlA requires both zinc fingers to induce development. Mol Cell Biol 10:1815-7 (1990) PMID:2108321
